MNXR159921: Very long O-antigen consisting of 100 repeat units group O:39 to lipopolysaccharide ligase

Reaction: Periplasmic lipopolysaccharide group O:39 with a very long O antigen polysaccharide (MNXM1092119) + undecaprenyl diphosphate (MNXM1364680) = Periplasmic O antigen group O:39 polysaccharide with a very long chain length (100 repeat units) (MNXM1092327) + Core oligosaccharide lipid A (MNXM47647)
Not balanced or not checked.
Compounds:
- Periplasmic lipopolysaccharide group O:39 with a very long O antigen polysaccharide (MNXM1092119; biggM:LPS39_VL)
- undecaprenyl diphosphate (MNXM1364680; chebi:53042), C55H92O7P2, charge 0, SMILES CC(C)=CCCC(C)=CCCC(C)=CCCC(C)=CCCC(C)=CCCC(C)=CCCC(C)=CCCC(C)=CCCC(C)=CCCC(C)=CCCC(C)=CCOP(=O)(O)OP(=O)(O)O
- Periplasmic O antigen group O:39 polysaccharide with a very long chain length (100 repeat units) (MNXM1092327; biggM:OA39_VL)
- Core oligosaccharide lipid A (MNXM47647; biggM:colipa), C176H307N2O100P4, charge -7, SMILES CCCCCCCCCCCCCC(=O)OC(CCCCCCCCCCC)CC(=O)OC1C(NC(=O)CC(CCCCCCCCCCC)OC(=O)CCCCCCCCCCC)C(OCC2OC(OP(=O)([O-])O)C(NC(=O)CC(O)CCCCCCCCCCC)C(OC(=O)CC(O)CCCCCCCCCCC)C2O)OC(COC2(C(=O)[O-])CC(OC3(C(=O)[O-])CC(OC4(C(=O)[O-])CC(O)C(O)C(C(O)CO)O4)C(OC4OC(C)C(O)C(O)C4O)C(C(O)CO)O3)C(OC3OC(C(O)CO)C(OP(=O)([O-])O)C(OC4OC(C(O)COC5OC(C(O)CO)C(O)C(O)C5O)C(OP(=O)([O-])O)C(OC5OC(COC6OC(CO)C(O)C(O)C6O)C(O)C(OC6OC(CO)C(O)C(O)C6OC6OC(COC7OC(C(O)CO)C(O)C(O)C7O)C(O)C(O)C6O)C5O)C4O)C3O)C(C(O)CO)O2)C1OP(=O)([O-])O

The same reaction in each source database:
- BiGG OA39LVL (Very long O-antigen consisting of 100 repeat units group O:39 to lipopolysaccharide ligase): H+ + Undecaprenyl diphosphate + Periplasmic lipopolysaccharide group O:39 with a very long O antigen polysaccharide = Core oligosaccharide lipid A + Periplasmic O antigen group O:39 polysaccharide with a very long chain length (100 repeat units)
